SD-208
Homo sapiens, Comparative Toxicogenomics Database, MeSH C511004

SD-208 results in decreased expression of protein:
- POU5F1, PROM1 (PMID 23725749)

Interactions in context:
- SD-208 inhibits the reaction [TGFB1 protein results in decreased expression of CDH1 protein] (PMID 34649211)
- SD-208 inhibits the reaction [TGFB1 protein results in increased expression of CXCR4 protein] (PMID 33617803)
- SD-208 inhibits the reaction [TGFB1 protein results in increased expression of SNAI1 protein] (PMID 34649211)
- SD-208 inhibits the reaction [TGFB1 protein results in increased expression of SNAI2 protein] (PMID 34649211)
- SD-208 inhibits the reaction [TGFB1 protein results in increased expression of TGFBR1 protein] (PMID 33617803)
- SD-208 inhibits the reaction [TGFB1 protein results in increased expression of VIM protein] (PMID 34649211)
